One subsystem of Koduru2022 - Lactococcus lactis subsp. lactis IL1403 (BioModels MODEL2210190010), a genome-scale metabolic model of Lactococcus lactis: 16 reactions and 22 genes.

1. aromatic amino acid transaminase Trp aKG, EC 2.6.1.27
   2_Oxoglutarate + L_Tryptophan ⇌ L_Glutamate + Indolepyruvate  (cytoplasm)
   Genes: COBRAProtein61 or COBRAProtein60 or COBRAProtein59

2. L alanine transaminase, EC 2.6.1.2
   2_Oxoglutarate + L_Alanine ⇌ L_Glutamate + Pyruvate  (cytoplasm)
   Genes: COBRAProtein64

3. aspartate transaminase, EC 2.6.1.1
   2_Oxoglutarate + L_Aspartate ⇌ L_Glutamate + Oxaloacetate  (cytoplasm)
   Genes: COBRAProtein60

4. glutamine synthetase, EC 6.3.1.2
   ATP + L_Glutamate + Ammonium → ADP + L_Glutamine + H + Phosphate  (cytoplasm)
   Genes: COBRAProtein256 or COBRAProtein257

5. asparagine synthase glutamine hydrolysing, EC 6.3.5.4
   L_Aspartate + ATP + L_Glutamine + H2O → AMP + L_Asparagine + L_Glutamate + H + Diphosphate  (cytoplasm)
   Genes: COBRAProtein87 or COBRAProtein88

6. L asparaginase, EC 3.5.1.1
   L_Asparagine + H2O → L_Aspartate + Ammonium  (cytoplasm)
   Genes: COBRAProtein86

7. argininosuccinate synthase, EC 6.3.4.5
   L_Aspartate + ATP + L_Citrulline → AMP + N omega L Arginino succinate + H + Diphosphate  (cytoplasm)
   Genes: COBRAProtein80

8. aspartate carbamoyltransferase, EC 2.1.3.2
   L_Aspartate + Carbamoyl_phosphate → N Carbamoyl L aspartate + H + Phosphate  (cytoplasm)
   Genes: COBRAProtein95

9. aspartase racemase, EC 5.1.1.13
   D-Aspartate ⇌ L_Aspartate  (cytoplasm)
   Genes: COBRAProtein97

10. L-aspartate oxidase, EC 1.4.3.16
   L_Aspartate + H2O + O2 → Hydrogen_peroxide + Ammonium + Oxaloacetate  (cytoplasm)
   Genes: COBRAProtein219

11. L-aspartate oxidase, EC 1.4.3.16
   L_Aspartate + O2 → Hydrogen_peroxide + H + Iminoaspartate  (cytoplasm)
   Genes: COBRAProtein219

12. glutamate decarboxylase, EC 4.1.1.15
   L_Glutamate + H → 4_Aminobutanoate + CO2  (cytoplasm)
   Genes: COBRAProtein262

13. glutamate synthase NADPH, EC 1.4.1.13
   2_Oxoglutarate + L_Glutamine + H + Nicotinamide adenine dinucleotide phosphate reduced → 2 L_Glutamate + Nicotinamide adenine dinucleotide phosphate  (cytoplasm)
   Genes: COBRAProtein264 and COBRAProtein265

14. L-glutamate:NAD+ oxidoreductase (transaminating), EC 1.4.1.14
   2_Oxoglutarate + L_Glutamine + H + Nicotinamide adenine dinucleotide reduced → 2 L_Glutamate + Nicotinamide adenine dinucleotide  (cytoplasm)
   Genes: COBRAProtein264 and COBRAProtein265

15. glutaminase, EC 3.5.1.2
   L_Glutamine + H2O → L_Glutamate + Ammonium  (cytoplasm)
   Genes: (COBRAProtein117 and COBRAProtein116) or COBRAProtein562 or COBRAProtein595 or COBRAProtein146

16. L alanine dehydrogenase, EC 1.4.1.1
   L_Alanine + H2O + Nicotinamide adenine dinucleotide → H + Nicotinamide adenine dinucleotide reduced + Ammonium + Pyruvate  (cytoplasm)
   Genes: COBRAProtein112

Genes: COBRAProtein61, COBRAProtein60, COBRAProtein59, COBRAProtein64, COBRAProtein80, COBRAProtein86, COBRAProtein87, COBRAProtein88, COBRAProtein95, COBRAProtein97, COBRAProtein256, COBRAProtein257, COBRAProtein262, COBRAProtein264, COBRAProtein265, COBRAProtein219, COBRAProtein117, COBRAProtein116, COBRAProtein562, COBRAProtein595, COBRAProtein146, COBRAProtein112

Subsystem: Alanine, aspartate and glutamate metabolism